Relations of Homo sapiens TPTEP2-CSNK1E in Comparative Toxicogenomics Database, through Pathway Commons

TPTEP2-CSNK1E is affected by bisphenol A [PMID 37244401].